EC 3.4.21.37: leukocyte elastase (BRENDA) (part 8 of 12)
Reaction: Hydrolysis of proteins, including elastin. Preferential cleavage Val-/- > Ala-/-
IC50 in Homo sapiens: 0.03698-0.11328 mM for quercetin 3-O-rhamnoside (pH and temperature not specified in the publication) [Jakimiuk 2021]; 0.0381-0.15471 mM for kaempferol 3-O-alpha-rhamnoside (pH and temperature not specified in the publication) [Jakimiuk 2021]; 0.0422-0.063 mM for genistein (pH and temperature not specified in the publication) [Jakimiuk 2021]; 0.061 mM for kaempferol 3,7-dimethylether (pH and temperature not specified in the publication) [Jakimiuk 2021]; 0.08-4 mM for naringenin (pH and temperature not specified in the publication) [Jakimiuk 2021]; 0.1 mM for hypolaetin 7-O-beta-xyloside (above, pH and temperature not specified in the publication) [Jakimiuk 2021]; 0.1 mM for kaempferol 3-O-rutinoside (above, pH and temperature not specified in the publication) [Jakimiuk 2021]; 0.1102 mM for khonklonginol H (pH and temperature not specified in the publication) [Jakimiuk 2021]; 0.115 mM for quercetagetin 3,6-dimethylether (pH and temperature not specified in the publication) [Jakimiuk 2021]; 0.12095 mM for apigenin 8-C-glucoside (pH and temperature not specified in the publication) [Jakimiuk 2021]; 0.1461 mM for luteolin 8-C-glucoside (pH and temperature not specified in the publication) [Jakimiuk 2021]; 0.194 mM for kaempferol 6-hydroxy-3,6-dimethylether (pH and temperature not specified in the publication) [Jakimiuk 2021]; 0.2131 mM for 5,7,3',4'-tetrahydroxy-2',5'-di(3-methylbut-2-enyl)isoflavone (pH and temperature not specified in the publication) [Jakimiuk 2021]; 0.215 mM for sativanone 7-O-glucoside (pH and temperature not specified in the publication) [Jakimiuk 2021]; 0.232 mM for formononetin 7-O-glucoside (pH and temperature not specified in the publication) [Jakimiuk 2021]; 0.4 mM for eriodictyol 7-O-rutinoside (above, pH and temperature not specified in the publication) [Jakimiuk 2021]; 5 mM for kaempferol (pH and temperature not specified in the publication) [Jakimiuk 2021]
KM in Homo sapiens: 0.14 mM for methoxysuccinyl-Ala-Ala-Pro-Val-4-nitroanilide (pH 7.4, 37°C) [Nakajima 1979]; 0.31 mM for acetyl-Ala-Ala-Pro-Val-4-nitroanilide (pH 7.4, 37°C) [Nakajima 1979]; 1.7 mM for methoxysuccinyl-Ala-Ile-Pro-Met-4-nitroanilide (pH 7.4, 37°C) [Nakajima 1979]; 2.4 mM for methoxysuccinyl-Ala-Ala-Pro-Met-4-nitroanilide (pH 7.4, 37°C) [Nakajima 1979]; 3.7 mM for N-succinyl-Ala-Ala-Ala 4-nitroanilide (pH 7.5, 25°C) [Nakajima 1979]; 0.21 mM for methoxysuccinyl-Ala-Ala-Pro-Val-4-nitroanilide (pH 7.4, 37°C) [Junger 1992]; 1.1 mM for N-succinyl-Ala-Ala-Ala 4-nitroanilide (pH 7.5, 25°C) [Dubin 1994]; 2.4 mM for methoxysuccinyl-Ala-Ala-Pro-Met-4-nitroanilide (pH 7.5, 25°C) [Dubin 1994]; 3.3 mM for N-succinyl-Ala-Ala-Ala 4-nitroanilide (pH 7.5, 25°C) [Dubin 1994]; 0.0086 mM for o-aminobenzoic acid-Val-Ala-Asp-Cys-Ala-Gln-N-(2,4-dinitrophenyl)ethylenediamine [Korkmaz 2002]; 0.0184 mM for o-aminobenzoic acid-Ala-Pro-Glu-Glu-Ile-Met-Asp-Arg-Gln-N-(2,4-dinitrophenyl)ethylenediamine [Korkmaz 2002]; 0.001 mM for heparin-antithrombin complex (pH 7.5, 37°C) [Jordan 1989]; 0.016 mM for benzyloxycarbonyl-Ala-3-hydroxy-5-phenylpyrrole (pH 9.0) [Jackson 1995]; 0.016 mM for tosyl-Ala-3-hydroxy-5-phenylpyrrole (pH 7.0 or pH 9.0) [Jackson 1995]; 0.017 mM for benzyloxycarbonyl-Ala-3-hydroxy-5-phenylpyrrole (pH 8.0) [Jackson 1995]; 0.022 mM for benzyloxycarbonyl-Ala-3-hydroxy-5-phenylpyrrole (pH 7.0) [Jackson 1995]; 0.026 mM for tosyl-Ala-3-hydroxy-5-phenylpyrrole (pH 8.0) [Jackson 1995]; 0.028 mM for tosyl-Ala-4-nitrophenol (pH 8.0) [Jackson 1995]; 0.035 mM for tosyl-Ala-4-nitrophenol (pH 7.0) [Jackson 1995]; 0.046 mM for benzyloxycarbonyl-Ala-4-nitrophenol (pH 9.0) [Jackson 1995]; 0.054 mM for tosyl-Ala-3-hydroxy-5-phenylpyrrole (pH 7.0, in presence of 0.35 mM decanol) [Jackson 1995]; 0.056 mM for benzyloxycarbonyl-Ala-4-nitrophenol (pH 7.0) [Jackson 1995]; 0.065 mM for benzyloxycarbonyl-Ala-4-nitrophenol (pH 8.0) [Jackson 1995]; 0.067 mM for tosyl-Ala-3-hydroxy-5-phenylpyrrole (pH 8.0, in presence of 0.35 mM decanol) [Jackson 1995]; 0.08 mM for tosyl-Ala-3-hydroxy-5-phenylpyrrole (pH 9.0, in presence of 0.35 mM decanol) [Jackson 1995]; 0.0023 mM for methoxysuccinyl-Ala-Ala-Pro-Val-thiobenzyl ester (pH 7.4, 25°C) [Stein 1987]; 0.0023 mM for methoxysuccinyl-Ala-Pro-Val-thiobenzyl ester (pH 7.4, 25°C) [Stein 1987]; 0.012 mM for methoxysuccinyl-Ala-Pro-Ala-thiobenzyl ester (pH 7.4, 25°C) [Stein 1987]; 0.012 mM for methoxysuccinyl-Pro-Val-thiobenzyl ester (pH 7.4, 25°C) [Stein 1987]
KM in Homo sapiens: 0.013 mM for methoxysuccinyl-Ala-Ala-Pro-Ala-thiobenzyl ester (pH 7.4, 25°C) [Stein 1987]; 0.015 mM for methoxysuccinyl-Val-thiobenzyl ester (pH 7.4, 25°C) [Stein 1987]; 0.05 mM for methoxysuccinyl-Ala-Ala-Pro-Val-4-nitroanilide (pH 7.4, 25°C) [Stein 1987]; 0.189 mM for methoxysuccinyl-Ala-Pro-Val-4-nitroanilide (pH 7.4, 25°C) [Stein 1987]; 0.696 mM for methoxysuccinyl-Pro-Val-4-nitroanilide (pH 7.4, 25°C) [Stein 1987]; 0.788 mM for methoxysuccinyl-Val-4-nitroanilide (pH 7.4, 25°C) [Stein 1987]; 0.833 mM for methoxysuccinyl-Ala-Ala-Pro-Ala-4-nitroanilide (pH 7.4, 25°C) [Stein 1987]; 1.5 mM for methoxysuccinyl-Ala-Pro-Ala-4-nitroanilide (pH 7.4, 25°C) [Stein 1987]; kinetics [Sissi 2006, Lombard 2006]; 0.07 mM for N-methoxysuccinyl-Ala-Ala-Pro-Val-4-nitroanilide (pH 7.4) [Sissi 2006]; 0.06 mM for N-methoxysuccinyl-Ala-Ala-Pro-Val-4-nitroanilide (mutant enzyme F215Y, in 500 mM NaCl and 200 mM Tris-HCl, pH 8, at 37°C) [Averhoff 2008]; 0.07 mM for N-methoxysuccinyl-Ala-Ala-Pro-Val-4-nitroanilide (wild type enzyme, in 500 mM NaCl and 200 mM Tris-HCl, pH 8, at 37°C) [Averhoff 2008]; 0.09 mM for N-methoxysuccinyl-Ala-Ala-Pro-Val-4-nitroanilide (mutant enzyme N98T, in 500 mM NaCl and 200 mM Tris-HCl, pH 8, at 37°C) [Averhoff 2008]; 0.79 mM for N-methoxysuccinyl-Ala-Ala-Pro-Val-4-nitroanilide (mutant enzyme F192K, in 500 mM NaCl and 200 mM Tris-HCl, pH 8, at 37°C) [Averhoff 2008]; 1.04 mM for N-methoxysuccinyl-Ala-Ala-Pro-Val-4-nitroanilide (mutant enzyme F215A, in 500 mM NaCl and 200 mM Tris-HCl, pH 8, at 37°C) [Averhoff 2008]; 1.17 mM for N-methoxysuccinyl-Ala-Ala-Pro-Val-4-nitroanilide (mutant enzyme A213V, in 500 mM NaCl and 200 mM Tris-HCl, pH 8, at 37°C) [Averhoff 2008]; 5.02 mM for N-methoxysuccinyl-Ala-Ala-Pro-Val-4-nitroanilide (mutant enzyme F192A, in 500 mM NaCl and 200 mM Tris-HCl, pH 8, at 37°C) [Averhoff 2008]
kcat in Homo sapiens: 0.72 s-1 for methoxysuccinyl-Ala-Ala-Pro-Met-4-nitroanilide (pH 7.4, 37°C) [Nakajima 1979]; 2.1 s-1 for N-succinyl-Ala-Ala-Ala 4-nitroanilide (pH 7.4, 37°C) [Nakajima 1979]; 6.8 s-1 for methoxysuccinyl-Ala-Ile-Pro-Met-4-nitroanilide (pH 7.4, 37°C) [Nakajima 1979]; 8.1 s-1 for acetyl-Ala-Ala-Pro-Val-4-nitroanilide (pH 7.4, 37°C) [Nakajima 1979]; 17 s-1 for methoxysuccinyl-Ala-Ala-Pro-Val-4-nitroanilide (pH 7.4, 37°C) [Nakajima 1979]; 23 s-1 for methoxysuccinyl-Ala-Ala-Pro-Val-4-nitroanilide (pH 7.4, 37°C) [Junger 1992]; 0.7 s-1 for N-succinyl-Ala-Ala-Ala 4-nitroanilide (pH 7.5, 25°C) [Dubin 1994]; 0.72 s-1 for methoxysuccinyl-Ala-Ala-Pro-Met-4-nitroanilide (pH 7.5, 25°C) [Dubin 1994]; 3.1 s-1 for N-succinyl-Ala-Ala-Val 4-nitroanilide (pH 7.5, 25°C, proteinase 2A) [Dubin 1994]; 10.8 s-1 for methoxysuccinyl-Ala-Ala-Pro-Val-4-nitroanilide (pH 7.5, 25°C) [Dubin 1994]; 3.33 s-1 for heparin-antithrombin complex (pH 7.5, 37°C) [Jordan 1989]; 16 s-1 for benzyloxycarbonyl-Ala-3-hydroxy-5-phenylpyrrole (pH 7.0) [Jackson 1995]; 18 s-1 for benzyloxycarbonyl-Ala-3-hydroxy-5-phenylpyrrole (pH 9.0) [Jackson 1995]; 20 s-1 for benzyloxycarbonyl-Ala-3-hydroxy-5-phenylpyrrole (pH 8.0) [Jackson 1995]; 28 s-1 for benzyloxycarbonyl-Ala-4-nitrophenol (pH 7.0) [Jackson 1995]; 36 s-1 for benzyloxycarbonyl-Ala-4-nitrophenol (pH 9.0) [Jackson 1995]; 46 s-1 for benzyloxycarbonyl-Ala-4-nitrophenol (pH 8.0) [Jackson 1995]; 96 s-1 for tosyl-Ala-3-hydroxy-5-phenylpyrrole (pH 9.0) [Jackson 1995]; 110 s-1 for tosyl-Ala-3-hydroxy-5-phenylpyrrole (pH 8.0) [Jackson 1995]; 120 s-1 for tosyl-Ala-4-nitrophenol (pH 7.0 and pH 8.0) [Jackson 1995]; 140 s-1 for tosyl-Ala-3-hydroxy-5-phenylpyrrole (pH 7.0) [Jackson 1995]; 4200 s-1 for tosyl-Ala-3-hydroxy-5-phenylpyrrole (pH 9.0, in presence of 0.35 mM decanol) [Jackson 1995]; 4500 s-1 for tosyl-Ala-3-hydroxy-5-phenylpyrrole (pH 7.0, in presence of 0.35 mM decanol) [Jackson 1995]; 4800 s-1 for tosyl-Ala-3-hydroxy-5-phenylpyrrole (pH 8.0, in presence of 0.35 mM decanol) [Jackson 1995]; 0.04 s-1 for methoxysuccinyl-Pro-Val-4-nitroanilide (pH 7.4, 25°C) [Stein 1987]; 0.06 s-1 for methoxysuccinyl-Val-4-nitroanilide (pH 7.4, 25°C) [Stein 1987]; 7 s-1 for methoxysuccinyl-Ala-Pro-Ala-4-nitroanilide (pH 7.4, 25°C) [Stein 1987]; 10 s-1 for methoxysuccinyl-Ala-Ala-Pro-Val-4-nitroanilide (pH 7.4, 25°C) [Stein 1987]; 10 s-1 for methoxysuccinyl-Ala-Pro-Val-4-nitroanilide (pH 7.4, 25°C) [Stein 1987]; 10 s-1 for methoxysuccinyl-Pro-Val-thiobenzyl ester (pH 7.4, 25°C) [Stein 1987]
kcat in Homo sapiens: 11 s-1 for methoxysuccinyl-Val-thiobenzyl ester (pH 7.4, 25°C) [Stein 1987]; 13 s-1 for methoxysuccinyl-Ala-Ala-Pro-Val-thiobenzyl ester (pH 7.4, 25°C) [Stein 1987]; 13 s-1 for methoxysuccinyl-Ala-Pro-Val-thiobenzyl ester (pH 7.4, 25°C) [Stein 1987]; 21 s-1 for methoxysuccinyl-Ala-Ala-Pro-alpha-aminobutyryl-4-nitroanilide (pH 7.4, 25°C) [Stein 1987]; 22 s-1 for methoxysuccinyl-Ala-Ala-Pro-Ala-4-nitroanilide (pH 7.4, 25°C) [Stein 1987]; 46 s-1 for methoxysuccinyl-Ala-Pro-Ala-thiobenzyl ester (pH 7.4, 25°C) [Stein 1987]; 52 s-1 for methoxysuccinyl-Ala-Ala-Pro-Ala-thiobenzyl ester (pH 7.4, 25°C) [Stein 1987]; 2.42 s-1 for N-methoxysuccinyl-Ala-Ala-Pro-Val-4-nitroanilide (mutant enzyme F215A, in 500 mM NaCl and 200 mM Tris-HCl, pH 8, at 37°C) [Averhoff 2008]; 5.48 s-1 for N-methoxysuccinyl-Ala-Ala-Pro-Val-4-nitroanilide (mutant enzyme F215Y, in 500 mM NaCl and 200 mM Tris-HCl, pH 8, at 37°C) [Averhoff 2008]; 6.71 s-1 for N-methoxysuccinyl-Ala-Ala-Pro-Val-4-nitroanilide (wild type enzyme, in 500 mM NaCl and 200 mM Tris-HCl, pH 8, at 37°C) [Averhoff 2008]; 8.05 s-1 for N-methoxysuccinyl-Ala-Ala-Pro-Val-4-nitroanilide (mutant enzyme A213V, in 500 mM NaCl and 200 mM Tris-HCl, pH 8, at 37°C) [Averhoff 2008]; 10.7 s-1 for N-methoxysuccinyl-Ala-Ala-Pro-Val-4-nitroanilide (mutant enzyme F192A, in 500 mM NaCl and 200 mM Tris-HCl, pH 8, at 37°C) [Averhoff 2008]; 11.63 s-1 for N-methoxysuccinyl-Ala-Ala-Pro-Val-4-nitroanilide (mutant enzyme F192K, in 500 mM NaCl and 200 mM Tris-HCl, pH 8, at 37°C) [Averhoff 2008]; 63.11 s-1 for N-methoxysuccinyl-Ala-Ala-Pro-Val-4-nitroanilide (mutant enzyme N98T, in 500 mM NaCl and 200 mM Tris-HCl, pH 8, at 37°C) [Averhoff 2008]
Specific activity in Homo sapiens: 0.1804 µmol/min/mg [Heck 1985]; 875 µmol/min/mg (substrate N-succinyl-Ala-Ala-Ala-4-nitroanilide) [Lombard 2006]; enzyme activity in crevicular fluid before tooth extraction and after early and later type-I loading of implants, diverse samples, overview [Gruber 2010]
Function in Homo sapiens: malfunction (leukocyte elastase induces apoptosis in lung epithelial cells mediated by a PAR-1-triggered pathway involving activation of NF-kappaB and p53, and a PUMA- and Bax-dependent increase in mitochondrial permeability leading to activation of distal caspases, regulation mechanism, detailed overview) [Suzuki 2009]; malfunction (ELA2 mRNA expression in myeloid progenitors and plasma protein levels of neutrophil elastase are markedly reduced in patients with congenital neutropenia harboring mutations in either ELA2 or HAX-1 genes) [Skokowa 2009]; malfunction (neutrophil elastase reduces the levels of coagulation factors and inhibits repair of following mechanical wounding of epithelial 16HBE 14o- cell layers. PAR-1 and PAR-2 peptide agonists stimulated the rate of repair and enhanced the formation of a fibrin provisional matrix to support the repair process, overview. But neutrophil elastase does not cleave the N-terminal domains and does not disarm either PAR-1 or PAR-2) [Ewen 2010]; malfunction (increased neutrophil elastase activity and oxidative stress in the lung can lead to alpha-1-antitrypsin deficiency, A1AT deficiency. Neutrophil elastase digests ferritin increasing the extracellular iron pool available for cellular uptake, it generates reactive oxygen species by increasing lung nonheme iron. Phenotypes of A1AT deficiency patinets and of rats with lungs injured with human neutrophil elastase, overview. The rats show iron-laden macrophages at day 28, but no sideromacrophages) [Fischer 2009]; malfunction (inhibition of neutrophil elastase is effective in reducing acute lung injury associated with systemic inflammatory response syndrome, SIRS) [Kawahara 2010]; malfunction (esophagectomy with elective lymphadenectomy may induce excessive release of neutrophil elastase, which then promotes vascular permeability and an excessive water shift from the intravascular space to the peripheral compartment. Body fluid imbalance after esophagectomy often leads to circular instability, a decrease of urine output, and a delay in the shift to a diuretic state. Treatment with inhibitor sivelastat shortens the shift to a diuretic state and leads to a shorter operation time, the incidence of delayed respiratory dysfunction is also significantly lower) [Kobayashi 2010]; physiological function (human neutrophil elastase plays an important role in cell signaling and represents an regulator of the inflammatory response) [Hajjar 2010]; malfunction (release of neutrophil elastase is one of the harmful inflammatory reactions in acute cerebral ischemia) [Ikegame 2010]
Function in Homo sapiens: physiological function (leukocyte elastase is a serine protease stored in and secreted from neutrophils that plays a determinant role in the pathogenesis of several lung diseases) [Mulchande 2010]; malfunction (granulocyte elastase is involved in preterm and is increased in cervical secretion before gestation, urinary trypsin inhibitor reduces the risk of preterm delivery and improved neonatal outcomes) [Hayashi 2010]; malfunction (imbalance between neutrophil elastase and alpha-1-antitrypsin leads to emphysema in smokers as well as in patients with inherited alpha-1-antitrypsin deficiency, overview) [Topic 2011]; physiological function (neutrophil elastase acts as a biased agonist for proteinase-activated receptor 2. Neutrophil elastase causes a tethered ligand-independent proteinase-activated receptor 2-mediated activation of MAPK that does not involve either receptor internalization or recruitment of beta-arrestin. The enzyme can disarm proteinase-activated receptor 2-dependent calcium responses to trypsin) [Ramachandran 2011]; malfunction (neutrophil elastase knockout mice do not form neutrophil extracellular traps in a pulmonary model of Klebsiella pneumoniae infection) [Papayannopoulos 2010]; physiological function (upon activation, neutrophil elastase escapes from azurophilic granules and translocates to the nucleus, where it partially degrades specific histones, promoting chromatin decondensation. Myeloperoxidase synergizes with neutrophil elastase in driving chromatin decondensation. Neutrophil elastase and myeloperoxidase regulate the formation of neutrophil extracellular traps) [Papayannopoulos 2010]; physiological function (leukocyte elastase may contribute to the degradation of cross-linked fibrin in sepsis-induced disseminated intravascular coagulation) [Madoiwa 2011]; physiological function (human leukocyte elastase is not a driving force for elastolysis, but may promote further breakdown of elastic fibers after the action of other enzymes such as cathepsin G) [Schmelzer 2012]; malfunction (enzyme-deficient mice are protected from asbestos-induced lung fibrosis) [Gregory 2015]; physiological function (the enzyme induces fibroblast proliferation and promotes myofibroblast differentiation) [Gregory 2015]; physiological function (the enzyme enhances the proliferation and decreases apoptosis of leukemia cells via activation of PI3K/Akt signaling. The enzyme significantly promotes the proliferation of NB-4 cells, inhibits cell apoptosis and apoptotic signaling, and leads the activation of Akt.) [Yang 2016]
Function in Homo sapiens: malfunction (mutations in the enzyme can either cause severe congenital neutropenia or cyclic neutropenia) [Wiesmeier 2016]
Expression in Homo sapiens: up-regulated (esophagectomy with elective lymphadenectomy may induce excessive release of neutrophil elastase) [Kobayashi 2010]; down-regulated (urinary trypsin inhibitor, UTI, a member of the inter-alpha trypsin inhibitor family, suppresses neutrophile leastase and granulocyte elastase in vivo) [Hayashi 2010]; up-regulated (enzymatic activity of neutrophil elastase is markedly decreased until four hours after the stimulation with lipopolysaccharide) [Dokai 2011]; up-regulated (enzyme activity is higher overall in patients with predicted severe acute pancreatitis than in those with predicted mild acute pancreatitis. Patients with respiratory failure have higher enzyme activity than those without) [Novovic 2013]
Localisation in Homo sapiens: lysosome [Starkey 1976, Blow 1977, Kaellquist 2008]; lysosome (lysosome-like granule) [Ohlsson 1974]; azurophil granule [Barrett 1981, Ying 1993, Roghanian 2008]; azurophil granule (cytoplasmic) [Edwards 1994]; extracellular (release from neutrophils, e.g. in the lung) [Roghanian 2006]; primary granule (primary, of PMN) [Rescher 2006]; azurophil granule (enzyme synthesis) [Thusberg 2006]; extracellular [Sonawane 2006, Woods 2005, Ho 2009]; cell surface (of activated neutrophils) [Campbell 2007]; plasma membrane (of polymorphonuclear neutrophils, mechanism of binding, inhibited by trypsin, chondroitinase ABC, and heparitinases, but not other glycanases, and purified chondroitin sulfates, heparan sulfate, and other sulfated molecules, but not with non-sulfated glycans, overview) [Campbell 2007]; primary granule [Campbell 2007, Kaellquist 2008, Kelly 2008]; specific granule (neutrophil granule) [Averhoff 2008]; nucleus [Goulet 2008]; extracellular (secreted by neutrophils, development of a diffusion-reaction mathematical model with Michaelis-Menten kinetics to predict the overall release profile, overview) [Aimetti 2009]; extracellular (secreted by activated neutrophils) [Gruber 2010]; extracellular (the enzyme is secereted) [Ikegame 2010]; extracellular (the enzyme is secreted into the bronchoalveolar lavage fluid in the lung) [Weldon 2009]; extracellular (the enzyme is stored in and secreted from neutrophils) [Mulchande 2010]; cytoplasmic vesicle (predominantly) [Salipante 2009]; nucleus (neutrophil elastase N95A/N144A glycosylation variant in the nucleus. Nuclear localization of neutrophil elastase enhances Gfi1 corepressor activity in reporter assays in recombinant NIH 3T3 cells) [Salipante 2009]; nucleus (active form) [Papayannopoulos 2010]

References:
[Heck 1985] Heck, L.W.; Darby, W.L.; Hunter, F.A.; Bhown, A.; Miller, E.J.; Bennett, J.C. Isolation, characterization, and amino-terminal amino acid sequence analysis of human neutrophil elastase from normal donors (1985), Anal. Biochem., 149, 153-162.
[Starkey 1976] Starkey, P.M.; Barrett, A.J. Human lysosomal elastase. Catalytic and immunological properties (1976), Biochem. J., 155, 265-271.
[Ohlsson 1974] Ohlsson, K.; Olsson, I. The neutral proteases of human granulocytes. Isolation and partial characterization of granulocyte elastases (1974), Eur. J. Biochem., 42, 519-527.
[Nakajima 1979] Nakajima, K.; Powers, J.C.; Ashe, B.M.; Zimmerman, M. Mapping the extended substrate binding site of cathepsin G and human leukocyte elastase. Studies with peptide substrates related to the alpha 1-protease inhibitor reactive site (1979), J. Biol. Chem., 254, 4027-4032.
[Blow 1977] Blow, A.M.J. Action of human lysosomal elastase on the oxidized B chain of insulin (1977), Biochem. J., 161, 13-16.
[Barrett 1981] Barrett, A.J. Leukocyte elastase (1981), Methods Enzymol., 80, 581-588.
[Junger 1992] Junger, W.G.; Hallström, S.; Liu, F.C.; Redl, H.; Schlag, G. The enzymatic and release characteristics of sheep neutrophil elastase: a comparison with human neutrophil elastase (1992), Biol. Chem. Hoppe-Seyler, 373, 691-698.
[Dubin 1994] Dubin, A.; Potempa, J.; Travis, J. Structural and functional characterization of elastases from horse neutrophils (1994), Biochem. J., 300, 401-406.
[Korkmaz 2002] Korkmaz, B.; Attucci, S.; Hazouard, E.; Ferrandiere, M.; Jourdan, M.L.; Brillard-Bourdet, M.; Juliano, L.; Gauthier, F. Discriminating between the activities of human neutrophil elastase and proteinase 3 using serpin-derived fluorogenic substrates (2002), J. Biol. Chem., 277, 39074-39081.
[Jordan 1989] Jordan, R.E.; Nelson, R.M.; Kilpatrick, J.; Newgren, J.O.; Esmon, P.C.; Fournel, M.A. Inactivation of human antithrombin by neutrophil elastase. Kinetics of the heparin-dependent reaction (1989), J. Biol. Chem., 264, 10493-10500.
[Edwards 1994] Edwards, P.D.; Bernstein, P.R. Synthetic inhibitors of elastase (1994), Med. Res. Rev., 14, 127-194.
[Jackson 1995] Jackson, D.S.; Brown, A.D.; Schaeper, R.J.; Powers, J.C. A kinetic study of the hydrolysis of the N-tosylalanine ester of 3-hydroxy-5-phenylpyrrole and related compounds by human leukocyte elastase (1995), Arch. Biochem. Biophys., 323, 108-114.
[Stein 1987] Stein, R.L.; Strimpler, A.M.; Hori, H.; Powers, J.C. Catalysis by human leukocyte elastase: mechanistic insights into specificity requirements (1987), Biochemistry, 26, 1301-1305.
[Ying 1993] Ying, Q.L.; Simon, S.R. Kinetics of the inhibition of human leukocyte elastase by elafin, a 6-kilodalton elastase-specific inhibitor from human skin (1993), Biochemistry, 32, 1866-1874.
[Sissi 2006] Sissi, C.; Lucatello, L.; Naggi, A.; Torri, G.; Palumbo, M. Interactions of low-molecular-weight semi-synthetic sulfated heparins with human leukocyte elastase and human Cathepsin G (2006), Biochem. Pharmacol., 71, 287-293.
[Roghanian 2006] Roghanian, A.; Drost, E.M.; MacNee, W.; Howie, S.E.; Sallenave, J.M. Inflammatory lung secretions inhibit dendritic cell maturation and function via neutrophil elastase (2006), Am. J. Respir. Crit. Care Med., 174, 1189-1198.
[Rescher 2006] Rescher, U.; Goebeler, V.; Wilbers, A.; Gerke, V. Proteolytic cleavage of annexin 1 by human leukocyte elastase (2006), Biochim. Biophys. Acta, 1763, 1320-1324.
[Lombard 2006] Lombard, C.; Arzel, L.; Bouchu, D.; Wallach, J.; Saulnier, J. Human leukocyte elastase hydrolysis of peptides derived from human elastin exon 24 (2006), Biochimie, 88, 1915-1921.
[Thusberg 2006] Thusberg, J.; Vihinen, M. Bioinformatic analysis of protein structure-function relationships: case study of leukocyte elastase (ELA2) missense mutations (2006), Hum. Mutat., 27, 1230-1243.
[Sonawane 2006] Sonawane, A.; Jyot, J.; During, R.; Ramphal, R. Neutrophil elastase an innate immunity effector molecule represses flagellin transcription in Pseudomonas aeruginosa (2006), Infect. Immun., 74, 6682 - 6689.
[Campbell 2007] Campbell, E.J.; Owen, C.A. The sulfate groups of chondroitin sulfate- and heparan sulfate-containing proteoglycans in neutrophil plasma membranes are novel binding sites for human leukocyte elastase and cathepsin G (2007), J. Biol. Chem., 282, 14645-14654.
[Woods 2005] Woods, D.E.; Cantin, A.; Cooley, J.; Kenney, D.M.; Remold-O'Donnell, E. Aerosol treatment with MNEI suppresses bacterial proliferation in a model of chronic Pseudomonas aeruginosa lung infection (2005), Pediatr. Pulmonol., 39, 141-149.
[Kaellquist 2008] Kaellquist, L.; Hansson, M.; Persson, A.M.; Janssen, H.; Calafat, J.; Tapper, H.; Olsson, I. The tetraspanin CD63 is involved in granule targeting of neutrophil elastase (2008), Blood, 112, 3444-3454.
[Kelly 2008] Kelly, E.; Greene, C.M.; McElvaney, N.G. Targeting neutrophil elastase in cystic fibrosis (2008), Expert Opin. Ther. Targets, 12, 145-157.
[Roghanian 2008] Roghanian, A.; Sallenave, J.M. Neutrophil elastase (NE) and NE inhibitors: canonical and noncanonical functions in lung chronic inflammatory diseases (cystic fibrosis and chronic obstructive pulmonary disease) (2008), J. Aerosol Med. Pulm. Drug Deliv., 21, 125-144.
[Averhoff 2008] Averhoff, P.; Kolbe, M.; Zychlinsky, A.; Weinrauch, Y. Single residue determines the specificity of neutrophil elastase for Shigella virulence factors (2008), J. Mol. Biol., 377, 1053-1066.
[Goulet 2008] Goulet, B.; Markovic, Y.; Leduy, L.; Nepveu, A. Proteolytic processing of cut homeobox 1 by neutrophil elastase in the MV4;11 myeloid leukemia cell line (2008), Mol. Cancer Res., 6, 644-653.
[Suzuki 2009] Suzuki, T.; Yamashita, C.; Zemans, R.L.; Briones, N.; Van Linden, A.; Downey, G.P. Leukocyte elastase induces lung epithelial apoptosis via a PAR-1-, NF-kappaB-, and p53-dependent pathway (2009), Am. J. Respir. Cell Mol. Biol., 41, 742-755.
[Aimetti 2009] Aimetti, A.A.; Tibbitt, M.W.; Anseth, K.S. Human neutrophil elastase responsive delivery from poly(ethylene glycol) hydrogels (2009), Biomacromolecules, 10, 1484-1489.
[Skokowa 2009] Skokowa, J.; Fobiwe, J.P.; Dan, L.; Thakur, B.K.; Welte, K. Neutrophil elastase is severely down-regulated in severe congenital neutropenia independent of ELA2 or HAX1 mutations but dependent on LEF-1 (2009), Blood, 114, 3044-3051.
[Gruber 2010] Gruber, R.; Nadir, J.; Haas, R. Neutrophil elastase activity and concentrations of interleukin1-beta in crevicular fluid after immediate replacement and immediate loading of implants (2010), Br. J. Oral Maxillofac. Surg., 48, 228-231.
[Ewen 2010] Ewen, D.; Clarke, S.L.; Smith, J.R.; Berger, C.; Salmon, G.; Trevethick, M.; Shute, J.K. The role of protease-activated receptors PAR-1 and PAR-2 in the repair of 16HBE 14o(-) epithelial cell monolayers in vitro (2010), Clin. Exp. Allergy, 40, 435-449.
[Fischer 2009] Fischer, B.M.; Domowicz, D.A.; Zheng, S.; Carter, J.L.; McElvaney, N.G.; Taggart, C.; Lehmann, J.R.; Voynow, J.A.; Ghio, A.J. Neutrophil elastase increases airway epithelial nonheme iron levels (2009), Clin. Transl. Sci., 2, 333-339.
[Kawahara 2010] Kawahara, Y.; Ninomiya, I.; Fujimura, T.; Funaki, H.; Nakagawara, H.; Takamura, H.; Oyama, K.; Tajima, H.; Fushida, S.; Inaba, H.; Kayahara, M. Prospective randomized controlled study on the effects of perioperative administration of a neutrophil elastase inhibitor to patients undergoing video-assisted thoracoscopic surgery for thoracic esophageal cancer (2010), Dis. Esophagus, 23, 329-339.
[Kobayashi 2010] Kobayashi, M.; Irinoda, T.; Akiyama, Y.; Meguro, E.; Hayakawa, Y.; Funato, O.; Takagane, A. Effect of a selective neutrophil elastase inhibitor on early recovery from body water imbalance after transthoracic esophagectomy (2010), Dis. Esophagus, 23, 565-571.
[Hajjar 2010] Hajjar, E.; Broemstrup, T.; Kantari, C.; Witko-Sarsat, V.; Reuter, N. Structures of human proteinase 3 and neutrophil elastase - so similar yet so different (2010), FEBS J., 277, 2238-2254.
[Ikegame 2010] Ikegame, Y.; Yamashita, K.; Hayashi, S.I.; Yoshimura, S.I.; Nakashima, S.; Iwama, T. Neutrophil elastase inhibitor prevents ischemic brain damage via reduction of vasogenic edema (2010), Hypertens. Res., 33, 703-707.
[Ho 2009] Ho, S.C.; Lee, K.Y.; Chan, Y.F.; Kuo, L.W.; Ito, K.; Adcock, I.M.; Chen, B.C.; Sheu, J.R.; Lin, C.H.; Kuo, H.P. Neutrophil elastase represses IL-8/CXCL8 synthesis in human airway smooth muscle cells through induction of NF-kappa B repressing factor (2009), J. Immunol., 183, 411-420.
[Weldon 2009] Weldon, S.; McNally, P.; McElvaney, N.G.; Elborn, J.S.; McAuley, D.F.; Wartelle, J.; Belaaouaj, A.; Levine, R.L.; Taggart, C.C. Decreased levels of secretory leucoprotease inhibitor in the Pseudomonas-infected cystic fibrosis lung are due to neutrophil elastase degradation (2009), J. Immunol., 183, 8148-8156.
[Mulchande 2010] Mulchande, J.; Oliveira, R.; Carrasco, M.; Gouveia, L.; Guedes, R.C.; Iley, J.; Moreira, R. 4-Oxo-beta-lactams (azetidine-2,4-diones) are potent and selective inhibitors of human leukocyte elastase (2010), J. Med. Chem., 53, 241-253.
[Hayashi 2010] Hayashi, M.; Oya, A.; Miyake, H.; Nakai, A.; Takeshita, T. Effect of urinary trypsin inhibitor on preterm labor with high granulocyte elastase concentration in cervical secretions (2010), J. Nippon Med. Sch., 77, 80-85.
[Salipante 2009] Salipante, S.J.; Rojas, M.E.; Korkmaz, B.; Duan, Z.; Wechsler, J.; Benson, K.F.; Person, R.E.; Grimes, H.L.; Horwitz, M.S. Contributions to neutropenia from PFAAP5 (N4BP2L2), a novel protein mediating transcriptional repressor cooperation between Gfi1 and neutrophil elastase (2009), Mol. Cell. Biol., 29, 4394-4405.
[Topic 2011] Topic, A.; Ljujic, M.; Nikolic, A.; Petrovic-Stanojevic, N.; Dopudja-Pantic, V.; Mitic-Milikic, M.; Radojkovic, D. Alpha-1-antitrypsin phenotypes and neutrophil elastase gene promoter polymorphisms in lung cancer (2011), Pathol. Oncol. Res., 17, 75-80.
[Ramachandran 2011] Ramachandran, R.; Mihara, K.; Chung, H.; Renaux, B.; Lau, C.S.; Muruve, D.A.; DeFea, K.A.; Bouvier, M.; Hollenberg, M.D. Neutrophil elastase acts as a biased agonist for proteinase-activated receptor-2 (PAR2) (2011), J. Biol. Chem., 286, 24638-24648.
[Papayannopoulos 2010] Papayannopoulos, V.; Metzler, K.D.; Hakkim, A.; Zychlinsky, A. Neutrophil elastase and myeloperoxidase regulate the formation of neutrophil extracellular traps (2010), J. Cell Biol., 191, 677-691.
[Madoiwa 2011] Madoiwa, S.; Tanaka, H.; Nagahama, Y.; Dokai, M.; Kashiwakura, Y.; Ishiwata, A.; Sakata, A.; Yasumoto, A.; Ohmori, T.; Mimuro, J.; Sakata, Y. Degradation of cross-linked fibrin by leukocyte elastase as alternative pathway for plasmin-mediated fibrinolysis in sepsis-induced disseminated intravascular coagulation (2011), Thromb. Res., 127, 349-355.
[Dokai 2011] Dokai, M.; Madoiwa, S.; Yasumoto, A.; Kashiwakura, Y.; Ishiwata, A.; Sakata, A.; Makino, N.; Ohmori, T.; Mimuro, J.; Sakata, Y. Local regulation of neutrophil elastase activity by endogenous alpha1-antitrypsin in lipopolysaccharide-primed hematological cells (2011), Thromb. Res., 128, 283-292.
[Schmelzer 2012] Schmelzer, C.E.; Jung, M.C.; Wohlrab, J.; Neubert, R.H.; Heinz, A. Does human leukocyte elastase degrade intact skin elastin? (2012), FEBS J., 279, 4191-4200.
[Gregory 2015] Gregory, A.D.; Kliment, C.R.; Metz, H.E.; Kim, K.H.; Kargl, J.; Agostini, B.A.; Crum, L.T.; Oczypok, E.A.; Oury, T.A.; Houghton, A.M. Neutrophil elastase promotes myofibroblast differentiation in lung fibrosis (2015), J. Leukoc. Biol., 98, 143-152.
[Novovic 2013] Novovic, S.; Andersen, A.M.; Nord, M.; Astrand, M.; Ottosson, T.; Jorgensen, L.N.; Hansen, M.B. Activity of neutrophil elastase reflects the progression of acute pancreatitis (2013), Scand. J. Clin. Lab. Invest., 73, 485-493.
[Yang 2016] Yang, R.; Zhong, L.; Yang, X.Q.; Jiang, K.L.; Li, L.; Song, H.; Liu, B.Z. Neutrophil elastase enhances the proliferation and decreases apoptosis of leukemia cells via activation of PI3K/Akt signaling (2016), Mol. Med. Rep., 13, 4175-4182 .
[Wiesmeier 2016] Wiesmeier, M.; Gautam, S.; Kirschnek, S.; Haecker, G. Characterisation of neutropenia-associated neutrophil elastase mutations in a murine differentiation model in vitro and in vivo (2016), PLoS ONE, 11, e0168055 .
[Jakimiuk 2021] Jakimiuk, K.; Gesek, J.; Atanasov, A.G.; Tomczyk, M. Flavonoids as inhibitors of human neutrophil elastase (2021), J. Enzyme Inhib. Med. Chem., 36, 1016-1028.